A compound

## Properties
* Formula: C15H20O2
* Exact mass: 232.1463
* Mol weight: 232.32

Name of this compound: 3beta-Hydroxyatractylon
KEGG compound C17884

## Cross-references
* PubChem: 163311879
